Acod1 (MGI:MGI:103206)
Organism: Mus musculus
Type: Gene Ontology causal activity model

Annotated activities:
- Acod1 acts causally upstream of or within response to bacterium [expression pattern: PMID 23012479]
- Acod1 acts causally upstream of or within response to lipopolysaccharide [direct assay: PMID 7721348]